Lipopolysaccharide biosynthesis, inner core => outer core => O-antigen
KEGG module M00080
Type: Pathway module
This entry has been withdrawn from the current release.

[Required orthologs, block by block]
(1) 3-deoxy-D-manno-octulosonic-acid transferase (kdtA, waaA, K02527) Genes: Arabidopsis KDTA; E. coli waaA.
(2) lipopolysaccharide heptosyltransferase I (waaC, rfaC, K02841) Genes: E. coli waaC.
(3) lipopolysaccharide heptosyltransferase II (waaF, rfaF, K02843) Genes: E. coli waaF.
(4) heptose II phosphotransferase (waaY, rfaY, K02850) Genes: E. coli waaY.
(5) lipopolysaccharide core heptose(I) kinase (waaP, rfaP, K02848) Genes: E. coli waaP.
(6) lipopolysaccharide heptosyltransferase III (waaQ, rfaQ, K02849) Genes: E. coli waaQ.
(7) UDP-glucose:(heptosyl)LPS alpha-1,3-glucosyltransferase (waaG, rfaG, K02844) Genes: E. coli waaG.
(8) UDP-D-galactose:(glucosyl)LPS alpha-1,6-D-galactosyltransferase (waaB, rfaB, K02840) Genes: E. coli waaB.
(9) UDP-D-galactose:(glucosyl)LPS alpha-1,3-D-galactosyltransferase (waaI, rfaI, K03278)
(10) UDP-glucose:(galactosyl)LPS alpha-1,2-glucosyltransferase (waaJ, rfaJ, K03279)
(11) UDP-N-acetylglucosamine:(glucosyl)LPS alpha-1,2-N-acetylglucosaminyltransferase (waaK, rfaK, K03280)
(12) O-antigen ligase (waaL, rfaL, K02847) Genes: E. coli waaL.

[Logical definition]
K02527 K02841 K02843 K02850 K02848 K02849 K02844 K02840 K03278 K03279 K03280 K02847
